# AZD8835
Type: synthetic organic

Targets:
1. phosphatidylinositol-4,5-bisphosphate 3-kinase catalytic subunit alpha [PIK3CA] (inhibitor, inhibition, selective; pIC50 8.2; human; PMID 26475521)
2. phosphatidylinositol-4,5-bisphosphate 3-kinase catalytic subunit beta [PIK3CB] (inhibitor, inhibition; pIC50 6.4; human; PMID 26475521)
3. phosphatidylinositol-4,5-bisphosphate 3-kinase catalytic subunit delta [PIK3CD] (inhibitor, inhibition, selective; pIC50 8.2; human; PMID 26475521)
4. phosphatidylinositol-4,5-bisphosphate 3-kinase catalytic subunit gamma [PIK3CG] (inhibitor, inhibition; pIC50 7.1; human; PMID 26475521)